A KEGG ortholog group

Functional classification
  KEGG Orthology (KO) > Brite Hierarchies > Protein families: signaling and cellular processes > Transporters
  Transporters > ABC transporters, eukaryotic type > Other subfamilies > Other ABC transporters

This ortholog is putative ABC transport system ATP-binding protein.
KEGG ortholog K02021
Symbol: ABC.MR

Genes in model organisms
  Caenorhabditis elegans (nematode): pgp-10, mrp-3, mrp-4, pgp-7, pgp-8, haf-8
  Arabidopsis thaliana (thale cress): ABCB29
  Oryza sativa japonica (Japanese rice): 4335787

Cross-references
  COG: COG1132 COG2274
  TC: 3.A.1.21 3.A.1.106 3.A.1.110 3.A.1.112 3.A.1.113 3.A.1.117
